Pathway figure: Glutathione in Mediating Abscisic Acid Signaling and Its Regulation of Seed Dormancy and Drought Tolerance
Paper: Roles of Glutathione in Mediating Abscisic Acid Signaling and Its Regulation of Seed Dormancy and Drought Tolerance. Murali Krishna Koramutla, et al. Genes (Basel). 2021 Oct;12(10):1620. PMC8535772, F3
Automatic matches of the figure's words to Homo sapiens gene names (unchecked): ABI1, ABI2, SNRK, MOCOS

Caption: A model depicting GSH-mediated ABA signaling in stomatal closure and drought tolerance. Induction of GSH biosynthesis reduces the level of cysteine, which plays a role in activating the AAO3 enzyme and therefore ABA synthesis in the guard cells, leading to inhibition of ABA-induced stomatal closure. Whereas drought-induced GSH level enhances the expression levels of ZEP and NCED, resulting in an increase in ABA synthesis, GST detoxifies xenobiotic substances by conjugating them with GSH, leading to induction in the expression of genes encoding ABI3 and ABI5, transcription factors that directly activate the expression of ABA responsive genes and drought tolerance. GSH is involved in the regulation of the downstream signaling of ABA-induced H2O2 in the guard cells and thereby preventing stomatal closure. GSH is also involved in the detoxification of H2O2 through the AsA-GSH pathway. The role of GPX is as described in , and it promotes ABA-induced stomatal closure and drought tolerance via inhibiting ABI2, which acts as a negative regulator of ABA signaling. ABA signaling components are described in . ZEP, zeaxanthin epoxidase; NCED, 9-cis-epoxycarotenoid dioxygenase; AAO3 abscisic aldehyde oxidase3; MoCo, molybdenum cofactor; MoCo-S, sulfurylated MoCo; AsA, ascorbate.
